Reaction: beta-D-Fructose 6-phosphate + Diphosphate <-> beta-D-Fructose 1,6-bisphosphate + Phosphate (SABIO-RK)

Thermoproteus tenax: diphosphate---fructose-6-phosphate 1-phosphotransferase (EC 2.7.1.90), pfp (G4RK16). Source: PPi-dependent phosphofructokinase from Thermoproteus tenax, an archaeal descendant of an ancient line in phosphofructokinase evolution (PMID 9555897).
  - beta-D-Fructose 6-phosphate + Diphosphate => Phosphate + beta-D-Fructose 1,6-bisphosphate; cofactor Mg2+; rate law Michaelis-Menten; pH 8, 50 °C; concentration(beta-D-Fructose 6-phosphate) 0.01 M, Vmax 4.5e-05 katal g^-1, Km(Diphosphate) 2.3e-05 M, concentration(Mg2+) 0.001 M
  - beta-D-Fructose 6-phosphate + Diphosphate => beta-D-Fructose 1,6-bisphosphate + Phosphate; cofactor Mg2+; rate law Michaelis-Menten; pH 8, 50 °C; concentration(Diphosphate) 0.005 M, concentration(Mg2+) 0.001 M, Vmax 4.833e-05 katal g^-1, Km(beta-D-Fructose 6-phosphate) 5.3e-05 M
  - beta-D-Fructose 1,6-bisphosphate + Phosphate => beta-D-Fructose 6-phosphate + Diphosphate; cofactor Mg2+; rate law Michaelis-Menten; pH 8, 50 °C; Km(Phosphate) 0.00143 M, concentration(beta-D-Fructose 1,6-bisphosphate) 0.02 M, concentration(Mg2+) 0.005 M, Vmax 3.5e-05 katal g^-1
  - beta-D-Fructose 1,6-bisphosphate + Phosphate => beta-D-Fructose 6-phosphate + Diphosphate; cofactor Mg2+; rate law Michaelis-Menten; pH 8, 50 °C; Km(beta-D-Fructose 1,6-bisphosphate) 3.3e-05 M, concentration(Mg2+) 0.005 M, concentration(Phosphate) 0.005 M, Vmax 3.333e-05 katal g^-1